Curated chemical-gene interactions, Comparative Toxicogenomics Database
Organism: Homo sapiens

The compound results in increased expression of mRNA:
- ADIPOQ, FABP4, FASN (PMID 22956630)
- NR1I2 (PMID 31472229)

The compound results in decreased activity of protein:
- FAAH (PMID 27659731)
- HSD17B6 (PMID 39532263)

The compound results in decreased expression of mRNA:
- LEP (PMID 22956630)

The compound results in increased activity of protein:
- NR1I3 (PMID 28927721)

The compound binds to protein:
- SHBG (PMID 25349334)

Interactions in context:
- [the compound results in decreased activity of HSD17B6 protein] which results in decreased activity of AR protein (PMID 39532263)
- the compound binds to and results in increased activity of ESR1 protein (PMID 23220609, 23567241)
- the compound binds to and results in increased activity of ESR2 protein (PMID 23567241)
- the compound inhibits the reaction [afimoxifene inhibits the reaction [ESRRG protein binds to NCOA2 protein]] (PMID 23583298)

Effects on cell and tissue processes:
- the compound affects positive regulation of intracellular estrogen receptor signaling pathway, in CHO Cells (PMID 23567241)

Compound: benzylparaben (MeSH C057775)
